Amino Acid Metabolism:Valine, leucine and isoleucine biosynthesis in an organism that the file does not name
Subsystem of OptFlux repository model iCY1106, a genome-scale metabolic model of an organism that the file does not name. It holds 14 reactions and 8 genes.

1. threonine dehydratase (MAL0336), EC 4.3.1.19
   l-threonine -> 2-oxobutanoate + ammonia  (mitochondrion)
   Genes: MA-182-312

2. 2-isopropylmalate synthase (MAL0337), EC 2.3.3.13
   H2O + acetyl coenzyme a + (r)-2-oxoisovalerate -> H+ + CoA + 2-isopropylmalate  (cytoplasm)
   Genes: (MA-072-185) or (MA-297-34)

3. 2-Isopropylmalate hydro-lyase (MAL0338), EC 4.2.1.33
   2-isopropylmalate <-> H2O + 2-isopropylmaleate  (cytoplasm)
   Genes: MA-153-49

4. 3-isopropylmalate dehydratase (MAL0339), EC 4.2.1.33
   H2O + 2-isopropylmaleate <-> (S)-2-Isopropylmalate  (cytoplasm)
   Genes: MA-153-49

5. 3-isopropylmalate dehydrogenase (MAL0340), EC 1.1.1.85
   nad+ + (S)-2-Isopropylmalate <-> H+ + NADH + (2s)-2-isopropyl-3-oxosuccinate  (cytoplasm)
   Genes: MA-182-74

6. spontaneous (following EC 1.1.1.85) (MAL0341)
   H+ + (2s)-2-isopropyl-3-oxosuccinate -> CO2 + 4-methyl-2-oxopentanoate  (cytoplasm)

7. 2-Acetolactate methylmutase (MAL0342), EC 1.1.1.86
   H+ + 2-acetolactate -> 3-Hydroxy-3-methyl-2-oxobutanoate  (mitochondrion)
   Genes: (MA-120-148) or (MA-182-72)

8. (R)-2,3-Dihydroxy-3-methylbutanoate:NADP+ oxidoreductase (MAL0343), EC 1.1.1.86
   NADPH + H+ + 3-Hydroxy-3-methyl-2-oxobutanoate -> NADP+ + (R)-2,3-Dihydroxy-3-methylbutanoate  (mitochondrion)
   Genes: (MA-120-148) or (MA-182-72)

9. dihydroxy-acid dehydratase (MAL0345), EC 4.2.1.9
   (R)-2,3-Dihydroxy-3-methylbutanoate -> H+ + H2O + (r)-2-oxoisovalerate  (mitochondrion)
   Genes: MA-090-434

10. (S)-2-Aceto-2-hydroxybutanoate:NADP+ oxidoreductase (isocerizing) (MAL0449), EC 1.1.1.86
   (s)-2-aceto-2-hydroxybutanoate <-> (R)-3-hydroxy-3-methyl-2-oxopentanoic acid  (mitochondrion)
   Genes: MA-120-148

11. (R)-2,3-Dihydroxy-3-methylpentanoate:NADP+ oxidoreductase (isomerizing) (MAL0447), EC 1.1.1.86
   NADPH + H+ + (R)-3-hydroxy-3-methyl-2-oxopentanoic acid -> NADP+ + (r)-2,3-dihydroxy-3-methylvalerate  (mitochondrion)
   Genes: MA-120-148

12. dihydroxy-acid dehydratase (MAL0344), EC 4.2.1.9
   (r)-2,3-dihydroxy-3-methylvalerate -> H2O + (s)-3-nethyl-2-oxopentanoate  (mitochondrion)
   Genes: MA-090-434

13. (S)-2-Aceto-2-hydroxybutanoate:NADP+ oxidoreductase (isocerizing) (MAL0450), EC 1.1.1.86
   (s)-2-aceto-2-hydroxybutanoate <-> (R)-3-hydroxy-3-methyl-2-oxopentanoic acid  (cytoplasm)
   Genes: MA-182-72

14. (R)-2,3-Dihydroxy-3-methylpentanoate:NADP+ oxidoreductase (isomerizing) (MAL0448), EC 1.1.1.86
   H+ + NADPH + (R)-3-hydroxy-3-methyl-2-oxopentanoic acid -> NADP+ + (r)-2,3-dihydroxy-3-methylvalerate  (cytoplasm)
   Genes: MA-182-72